# GPR55-RGS2 complex

Organism: Homo sapiens
Source: CORUM
Cell line: 293T cells
Purification: bioluminescence resonance energy transfer; coimmunoprecipitation
Reference: PMID 33092790

G-protein coupled receptor 55 (GPR55) is one of GPCRs and activated by endogenous cannabinoids. A family of regulators of G-protein signaling (RGS) stimulates GTP hydrolysis of alpha subunit of G-protein (Galpha) and inhibits GPCR/Galpha-mediated signaling. RGS2 is member of R4 RGS family and mainly attenuates GPCR/G(alpha)q signaling. GPR55 interacted with RGS2 alone and also formed a ternary complex with RGS2 and either G(alpha)q or G(alpha)12. In the presence of GPR55 alone and together with G(alpha)q or G(alpha)12, RGS2 translocated from the cytoplasm to plasma membrane while RGS1 remained in the cytoplasm. GPR55 activation significantly induced ERK phosphorylation and intracellular calcium mobilization, which were markedly inhibited by RGS2 in HCT116 colon cancer cell line. Furthermore, GPR55-mediated cell proliferation and migration of HCT116 cells, was significantly attenuated by RGS2 (PMID: 33092790).

Subunits (2):
- RGS2 (regulator of G protein signaling 2): Regulator of G-protein signaling 2
- GPR55 (G protein-coupled receptor 55): G-protein coupled receptor 55

Functions: plasma membrane; G protein-coupled receptor signaling pathway; regulation of cell migration; cannabinoid signaling pathway; regulation of cell population proliferation; calcium ion homeostasis; regulation of ERK1 and ERK2 cascade
